ferric biliverdine-IX alpha (cpd35424) in ModelSEED biochemistry

formula C33H29FeN4O6, charge -1, mass 634.47; SMILES C=CC1=C(C)C(=O)[N]2C1=Cc1c(C)c(CCC(=O)[O-])c3[n]1[Fe]21[N+]2=C([O-])C(C=C)=C(C)C2=CC2=[N+]1C(=C3)C(CCC(=O)[O-])=C2C; InChIKey PQTHRDVBZJXWBT-UHFFFAOYSA-L

Synonyms: iron(III)-biliverdine-IX alpha

MetaCyc CPD-19721

Formed in:
- O2 + Reduced flavin + verdoheme <=> H2O + H+ + Flavin + ferric biliverdine-IX alpha (rxn43645)
Consumed in:
- Reduced flavin + ferric biliverdine-IX alpha <=> Biliverdin + Fe+2 + Flavin (rxn40960)